Pathway: L-arabinan degradation
Organism: Aspergillus niger (strain ATCC MYA-4892 / CBS 513.88 / FGSC A1513)

Class: Glycan metabolism

Member: Probable alpha-L-arabinofuranosidase A, gene abfA, UniProt A2Q7E0, EC 3.2.1.55
  Hydrolysis of terminal non-reducing alpha-L-arabinofuranoside residues in alpha-L-arabinosides.
  Location: Secreted
Member: Probable alpha-L-arabinofuranosidase B, gene abfB, UniProt A2R511, EC 3.2.1.55
  Hydrolysis of terminal non-reducing alpha-L-arabinofuranoside residues in alpha-L-arabinosides.
  Location: Secreted
Member: Probable alpha-L-arabinofuranosidase C, gene abfC, UniProt A2QQ94, EC 3.2.1.55
  Hydrolysis of terminal non-reducing alpha-L-arabinofuranoside residues in alpha-L-arabinosides.
  Location: Secreted
Member: Probable arabinan endo-1,5-alpha-L-arabinosidase A, gene abnA, UniProt A2QT85, EC 3.2.1.99
  Endohydrolysis of (1->5)-alpha-arabinofuranosidic linkages in (1->5)-arabinans.
  Location: Secreted
  Function: Endo-1,5-alpha-L-arabinanase involved in degradation of pectin. Its preferred substrate is linear 1,5-alpha-L-arabinan (By similarity).
Member: Probable arabinan endo-1,5-alpha-L-arabinosidase C, gene abnC, UniProt A5AAG2, EC 3.2.1.99
  Endohydrolysis of (1->5)-alpha-arabinofuranosidic linkages in (1->5)-arabinans.
  Location: Secreted
  Function: Endo-1,5-alpha-L-arabinanase involved in degradation of pectin. Its preferred substrate is linear 1,5-alpha-L-arabinan (By similarity).
